Pathway figure: Cascade of events involved in chitin metabolism in C
Paper: High-throughput mass spectrometry analysis revealed a role for glucosamine in potentiating recovery following desiccation stress in Chironomus. Leena Thorat, et al. Sci Rep. 2017;7:3659. PMC5473918, F4

Caption: Cascade of events involved in chitin metabolism in C. ramosus. In response to desiccation, C. ramosus followed the Chitin deacetylase (CDA) pathway for chitin degradation (step 1). Further, chitosanase generated glucosamine (step 2) which was utilized for restoration of the desiccated cuticle by chitin synthase (step 3).
